# Rikkunshito extract (JP19)
KEGG drug D07051
Also called: Rikkunshito

Properties:
* Component: Ginseng, Poria sclerotium, Pinellia tuber, Citrus unshiu peel, Jujube, Glycyrrhiza, Ginger, (Atractylodes rhizome | Atractylodes lancea rhizome)

Efficacy:
* Analgesic, Anti-emetic, Anti-inflammatory, Digestant, Stomachic

Classification:
* Therapeutic category of drugs in Japan > 5  Crude drugs and Chinese medicine formulations > 52  Traditional Chinese medicines > 520  Traditional Chinese medicines > 5200  Traditional Chinese medicines
* Classification of Japanese OTC drugs > Kampo preparations > 78 Kampo formulas (210 formulas)
* Risk category of Japanese OTC drugs > Second-class OTC drugs > TCM formulas > Rikkunshito
* Traditional Chinese Medicine in Japan > Formulas > Formulas for stomach > Antidiarrheal and antiemetic formulas
* Drugs listed in the Japanese Pharmacopoeia > Crude drugs

Comment:
* Therapeutic category: 5200
* Product: D07051<JP>

Cross-references:
* PubChem: 51091393
